Text mining of the figure suggests these Homo sapiens genes: HSD3B7, DBI, HFE, LTB, LTA, PGF, AMPD3

Caption: Novel functional modules with dynamic gene expression changes potentially linked to prion pathophysiology: (A) androgen metabolism, (B) iron metabolism, (C) arachidonate/phospholipid metabolism. Hypothetical networks of proteins and metabolites that are potentially involved in three novel functional modules were constructed based on genes selected from the list of 333 shared DEGs and metabolic pathway information from literature. The temporal expression changes at six time points (10, 14, 16, 18, 20, and 22 weeks after inoculating BL6 mice with RML prions) are represented by the circular heatmaps of the network nodes: the center color of each node indicates the differential expression at 10 weeks, whereas the outer circle colors represent expression changes at increasing time points. Large nodes indicate DEGs whose expression change patterns are shared by five mouse-prion combinations; asterisks indicate DEGs whose prion-related changes are unique in this study. See text for detailed description of the three pathways.
Paper: A systems approach to prion disease. Daehee Hwang, et al. Mol Syst Biol. 2009;5:252-252. PMC2671916, F6
Pathway figure: Novel functional modules with dynamic gene expression changes potentially linked to prion pathophysiology: (A) androgen metabolism, (B) iron metabolism, (C) arachidonate/phospholipid metabolism
